Relations of Homo sapiens SAMD10 in Comparative Toxicogenomics Database, through Pathway Commons
Pathway Commons computed the links between genes from records about chemicals. Many just mean that two genes share a chemical or a treatment in the cited papers.

SAMD10 has its expression controlled by TGFB1 [PMID 30165855].
SAMD10 is affected by 17beta-estradiol [PMID 30165855]; CGP 52608 [PMID 28238834]; Resveratrol [PMID 23557933]; acrylamide [PMID 32763439]; benzo[a]pyrene [PMID 27901495]; bortezomib [PMID 20977926]; cyclosporin A [PMID 27989131]; dicrotophos [PMID 28302478]; doxorubicin [PMID 29803840]; leflunomide [PMID 28988120]; sunitinib [PMID 31533062]; tris(2-butoxyethyl) phosphate [PMID 29024780]; urethane [PMID 28818685].
SAMD10 is in a complex with RORA.